EC 1.14.11.73: [protein]-arginine 3-hydroxylase (BRENDA)
Reaction: [protein]-L-arginine + 2-oxoglutarate + O2 = [protein]-(3R)-3-hydroxy-L-arginine + succinate + CO2
Class: Oxidoreductases > Acting on paired donors, with incorporation or reduction of molecular oxygen > With 2-oxoglutarate as one donor, and incorporation of one atom of oxygen into each donor
Synonyms: JMJD5, KDM8

Liu, H.; Wang, C.; Lee, S.; Deng, Y.; Wither, M.; Oh, S.; Ning, F.; Dege, C.; Zhang, Q.; Liu, X.; Johnson, A.M.; Zang, J.; Chen, Z.; Janknecht, R.; Hansen, K.; Marrack, P.; Li, C.Y.; Kappler, J.W.; Hagman, J.; Zhang, G. Clipping of arginine-methylated histone tails by JMJD5 and JMJD7 (2017), Proc. Natl. Acad. Sci. USA, 114, E7717-E7726 .
Organisms: Homo sapiens
Protein: KDM8 (Q8N371)
Function: physiological function (JMJD5 has divalent cation-dependent protease activities that preferentially cleave the tails of histones 2, 3, or 4 containing methylated arginines, e.g. reaction of EC 1.14.11.27. After the initial specific cleavage, JMJD5 acting as aminopeptidase, progressively digests the C-terminal products. JMJD5-deficient fibroblasts exhibit dramatically increased levels of methylated arginines and histones)
Names used: JMJD5

Wilkins, S.E.; Islam, M.S.; Gannon, J.M.; Markolovic, S.; Hopkinson, R.J.; Ge, W.; Schofield, C.J.; Chowdhury, R. JMJD5 is a human arginyl C-3 hydroxylase (2018), Nat. Commun., 9, 1180 .
Organisms: Homo sapiens
Protein: KDM8 (Q8N371)
Substrates and products: JMJD5 catalyses stereoselective C-3 hydroxylation of arginine residues in sequences from human regulator of chromosome condensation domain-containing protein 1 (RCCD1) and ribosomal protein S6 (RPS6); [RCCD1]-L-arginine + 2-oxoglutarate + O2 -> [RCCD1]-(3R)-3-hydroxy-L-arginine + succinate + CO2 (substrate i.e. regulator of chromosome condensation domain-containing protein 1); [RPS6]-L-arginine + 2-oxoglutarate + O2 -> [RPS6]-(3R)-3-hydroxy-L-arginine + succinate + CO2 (substrate i.e. ribosomal protein S6)
Metals and ions: Fe2+
Inhibitors (-): N-oxalylglycine
Variants: H321A (substitution of Fe2+-binding residue, significantly reduces 2-oxoglutarate turnover)
Crystal structure: structures of N-terminally truncated (aa 153-416 and aa 183-416) constructs and in complex with substrate RPS6. The JMJD5 active site contains a metal centre, which is octahedrally coordinated by an HXD..H motif, the 2-oxoglutarate oxalyl group and a water molecule, which is likely replaced by a dioxygen during catalysis
Names used: JMJD5; KDM8

Liu, H.; Wang, C.; Lee, S.; Ning, F.; Wang, Y.; Zhang, Q.; Chen, Z.; Zang, J.; Nix, J.; Dai, S.; Marrack, P.; Hagman, J.; Kappler, J.; Zhang, G. Specific recognition of arginine methylated histone tails by JMJD5 and JMJD7 (2018), Sci. Rep., 8, 3275 .
Organisms: Mus musculus
Protein: Kdm8 (Q9CXT6) (bifunctional peptidase and arginyl hydroxylase)
Substrates and products: both isoforms JMJD5 and JMJD7 bind to H3R2(me2) and H4R3(me2) peptides with similar binding affinities
Function: physiological function (JMJD5 and JMJD7, EC 1.14.11.73, function as endopeptidases that cleave histone tails specifically adjacent to methylated arginine residues and continue to degrade N-terminal residues of histones via their aminopeptidase activity. Recognition between the enzymes and histone substrates is specific. JMJD5 and JMJD7 show high structural similarity, share common substrates and high binding affinity. JMJD5 does not bind to arginine methylated histone tails with additional lysine acetylation while JMJD7 does not bind to arginine methylated histone tails with additional lysine methylation)
Variants: Q275A (mutation nearly abolishes catalytic activity); Q275E (mutation displays increased enzymatic activity)
Crystal structure: the complex structures of JMJD5 and arginine derivatives reveals a Tudor domain-like binding pocket to accommodate the methylated sidechain of arginine, but not lysine
Names used: JMJD5; KDM8